Pectin (cpd27835) in ModelSEED biochemistry

formula C21H30O17R2, charge 0; SMILES *[C@@H]1[C@H](O)[C@@H](O)[C@@H](O[C@@H]2[C@H](O)[C@@H](O)[C@@H](O[C@@H]3[C@H](O)[C@@H](O)[C@@H](*)O[C@@H]3C(=O)OC)O[C@@H]2C(=O)OC)O[C@@H]1C(=O)OC

Synonyms: Methyl-esterified-homogalacturonan; a methyl-esterified homogalacturonan; a pectin; methyl-esterified alpha-(1,4)-poly-D-galactosyluronate; methyl-esterified alpha-(1,4)-poly-D-galacturonate; methyl-esterified homogalacturonan

MetaCyc Methyl-esterified-homogalacturonan, Pectin

Formed in:
- S-Adenosyl-L-methionine + 1-4-alpha-D-galacturonosyl <=> S-Adenosyl-homocysteine + H+ + Pectin (rxn41899)
Consumed in:
- H2O + Pectin <=> Methanol + PECTATE (rxn20505, EC 3.1.1.11)
- H2O + Pectin <=> H+ + Methanol + 1-4-alpha-D-galacturonosyl (rxn44061, EC 3.1.1.11)
- Pectin <=> Methanol + D-Galacturonate + 5-Dehydro-4-deoxy-D-glucuronate (rxn48563)